Organism: Homo sapiens
Source: DisGeNet, disease

Members (4):
CCND1, CTNNB1, KRAS, KRT20

Category: Cecal Neoplasms